Glycolysis in Colletotrichum gloeosporioides (Anthracnose fungus) (Glomerella cingulata)

Class: Carbohydrate degradation

Sub-pathway: pyruvate from D-glyceraldehyde 3-phosphate
Step 1 of 5: Glyceraldehyde-3-phosphate dehydrogenase, gene GPDA, UniProt P35143, EC 1.2.1.12
  D-glyceraldehyde 3-phosphate + phosphate + NAD(+) = (2R)-3-phospho-glyceroyl phosphate + NADH + H(+) [RHEA:10300]
  Location: Cytoplasm
